Pathway figure: Proposed pathway for target-of-rapamycin (TOR) inhibition of nitric oxide synthase (NOS)-dependent regulation of cerebral blood flow (CBF) in AD mouse brains
Paper: Chronic rapamycin restores brain vascular integrity and function through NO synthase activation and improves memory in symptomatic mice modeling Alzheimer's disease. Ai-Ling Lin, et al. J Cereb Blood Flow Metab. 2013 Sep;33(9):1412-1421. PMC3764385, F5
